RHEA:56708: beta-amyrin 16alpha-hydroxylase

Enzyme classification: EC 1.14.14.171, beta-amyrin 16alpha-hydroxylase
Equation: beta-amyrin + reduced [NADPH--hemoprotein reductase] + O2 = 16alpha-hydroxy-beta-amyrin + oxidized [NADPH--hemoprotein reductase] + H2O + H(+)
Left side:
- beta-amyrin [β-amyrin]: CHEBI:10352; formula C30H50O, charge 0; SMILES CC1(C)CC[C@]2(C)CC[C@]3(C)C(=CC[C@@H]4[C@@]5(C)CC[C@H](O)C(C)(C)[C@@H]5CC[C@]43C)[C@@H]2C1
- reduced [NADPH--hemoprotein reductase]: GENERIC:11964; reactive part FMNH2 (CHEBI:57618)
- O2 [dioxygen]: CHEBI:15379; formula O2, charge 0; SMILES O=O
Right side:
- 16alpha-hydroxy-beta-amyrin [16α-hydroxy-β-amyrin]: CHEBI:140655; formula C30H50O2, charge 0; SMILES CC1(C)CC[C@]2(C)[C@H](O)C[C@]3(C)C(=CC[C@@H]4[C@@]5(C)CC[C@H](O)C(C)(C)[C@@H]5CC[C@]43C)[C@@H]2C1
- oxidized [NADPH--hemoprotein reductase]: GENERIC:11965; reactive part FMN (CHEBI:58210)
- H2O [water]: CHEBI:15377; formula H2O, charge 0; SMILES O
- H(+) [hydron]: CHEBI:15378; formula H, charge 1; SMILES [H+]
Reaction SMILES (left to right): [H][C@]12CC=C3[C@]4([H])CC(C)(C)CC[C@]4(C)CC[C@@]3(C)[C@]1(C)CC[C@@]1([H])C(C)(C)[C@@H](O)CC[C@]21C.CC1=C(C)C=C2C(=C1)NC1=C(NC(=O)NC1=O)N2C[C@H](O)[C@H](O)[C@H](O)COP(=O)([O-])[O-].O=O>>[H][C@]12CC=C3[C@]4([H])CC(C)(C)CC[C@]4(C)[C@H](O)C[C@@]3(C)[C@]1(C)CC[C@@]1([H])C(C)(C)[C@@H](O)CC[C@]21C.CC1=C(C)C=C2C(=C1)/N=C1/C(=O)[N-]C(=O)N=C1N2C[C@H](O)[C@H](O)[C@H](O)COP(=O)([O-])[O-].[H]O[H].[H+]
Status: approved, chemically balanced.
Cross-references: MetaCyc RXN-18956

Enzymes curated in Swiss-Prot (1 proteins, 1 organisms):
- Maesa lanceolata (False assegai): CYP87D16, Beta-amyrin 16-alpha-hydroxylase CYP87D16 (A0A0B4KZX8; physiological direction left-to-right; experimental; PMID:25578277)

Literature: PMID:24434554, PMID:25578277
